Proteins predicted to be involved in cell cycle regulatory network

Organism: Plasmodium falciparum 3D7
Source: Malaria Parasite Metabolic Pathways (MPMP)

Category: Genetic Information Processing > Chromosome structure (Mitosis and Chromosome Separation)

Proteins in the map:
- PF3D7_1227500
- PF3D7_0507600: protein caf40, putative
- PF3D7_0509100
- PF3D7_1105100
- PF3D7_1309400: HORMA domain protein, putative
- PF3D7_0726300: DNA mismatch repair protein PMS1, putative
- PF3D7_1011700: DNA repair protein RAD23, putative
- PF3D7_0803400
- PF3D7_0705400: DNA replication licensing factor MCM7
- PF3D7_1211700: DNA replication licensing factor MCM5, putative
- PF3D7_0705300
- PF3D7_0527000: DNA replication licensing factor MCM3, putative
- PF3D7_0711000: AAA family ATPase, CDC48 subfamily
- PF3D7_1239700: ATP-dependent zinc metalloprotease FTSH 1
- PF3D7_0302100: serine/threonine protein kinase
- PF3D7_1356800: serine/threonine protein kinase ark3, putative
- PF3D7_1431500: mitogen-activated protein kinase 1
- PF3D7_0317200: cdc2-related protein kinase 4
- PF3D7_1145200: serine/threonine protein kinase, putative
- PF3D7_1114700: cyclin-dependent-like kinase clk3
- PF3D7_1122800: calcium-dependent protein kinase 6
- PF3D7_1228300: NIMA related kinase 1
- PF3D7_1454400: aminopeptidase P
- PF3D7_1337000: mitochondrial intermediate peptidase, putative
- PF3D7_1233900: sentrin-specific protease 1
- PF3D7_1015300: methionine aminopeptidase 1b, putative
- PF3D7_0803200: filament assembling protein, putative
- PF3D7_0917900: PfHsp70-2
- PF3D7_1211400
- PF3D7_1134000: PfHsp70-3
- PF3D7_1118200
- PF3D7_0708400: heat shock protein 90
- PF3D7_0818900: PfHsp70-1
- PF3D7_0213100: protein SIS1
- PF3D7_0907400: ATP-dependent protease ATPase subunit ClpY
- PF3D7_0300100: erythrocyte membrane protein 1, PfEMP1
- PF3D7_0900100: erythrocyte membrane protein 1, PfEMP1
- PF3D7_0400100
- PF3D7_0809100
- PF3D7_1219300: erythrocyte membrane protein 1, PfEMP1
- PF3D7_1200100: erythrocyte membrane protein 1, PfEMP1
- PF3D7_0223500: erythrocyte membrane protein 1, PfEMP1
- PF3D7_0937800
- PF3D7_0303500: spindle pole body protein, putative
- PF3D7_0724900: kinesin-20, putative
- PF3D7_1014600: transcriptional coactivator ADA2
- PF3D7_0420300: AP2 domain transcription factor
- PF3D7_1222600: AP2 domain transcription factor AP-G
- PF3D7_1143100
- PF3D7_0516800: AP2 domain transcription factor AP2-O2, putative
- PF3D7_0730300: AP2 domain transcription factor AP2-L, putative
- PF3D7_1007700
- PF3D7_1239200: transcription factor with AP2 domain(s)
- PF3D7_1209300: telomere repeat-binding zinc finger protein, putative
